Reaction: (7Z,10Z,13Z,16Z)-docosatetraenoyl-CoA + H(+) + O2 + NADPH = (4Z,7Z,10Z,13Z,16Z)-docosapentaenoyl-CoA + NADP(+) + 2 H2O
Mass and charge balanced.
Compounds:
- (7Z,10Z,13Z,16Z)-docosatetraenoyl-CoA (MNXM1104760; chebi:73856), C43H66N7O17P3S, charge -4, SMILES CCCCC/C=C\C/C=C\C/C=C\C/C=C\CCCCCC(=O)SCCNC(=O)CCNC(=O)[C@H](O)C(C)(C)COP(=O)([O-])OP(=O)([O-])OC[C@H]1O[C@@H](N2C=NC3=C2N=CN=C3N)[C@H](O)[C@@H]1OP(=O)([O-])[O-]
- H(+) (MNXM1; mnx:PROTON), H, charge 1, SMILES [H+]
- O2 (MNXM735438; chebi:15379), O2, charge 0, SMILES O=O
- NADPH (MNXM738702; chebi:57783), C21H26N7O17P3, charge -4, SMILES NC(=O)C1=CN([C@@H]2O[C@H](COP(=O)([O-])OP(=O)([O-])OC[C@H]3O[C@@H](N4C=NC5=C4N=CN=C5N)[C@H](OP(=O)([O-])[O-])[C@@H]3O)[C@@H](O)[C@H]2O)C=CC1
- (4Z,7Z,10Z,13Z,16Z)-docosapentaenoyl-CoA (MNXM1106061; chebi:76368), C43H64N7O17P3S, charge -4, SMILES CCCCC/C=C\C/C=C\C/C=C\C/C=C\C/C=C\CCC(=O)SCCNC(=O)CCNC(=O)[C@H](O)C(C)(C)COP(=O)([O-])OP(=O)([O-])OC[C@H]1O[C@@H](N2C=NC3=C2N=CN=C3N)[C@H](O)[C@@H]1OP(=O)([O-])[O-]
- NADP(+) (MNXM5; chebi:58349), C21H25N7O17P3, charge -3, SMILES NC(=O)C1=CC=C[N+]([C@@H]2O[C@H](COP(=O)([O-])OP(=O)([O-])OC[C@H]3O[C@@H](N4C=NC5=C4N=CN=C5N)[C@H](OP(=O)([O-])[O-])[C@@H]3O)[C@@H](O)[C@H]2O)=C1
- H2O (WATER; mnx:WATER), H2O, charge 0, SMILES [H]O[H]

The same reaction in each source database:
- BiGG: 2 H2O H2O + Nicotinamide adenine dinucleotide phosphate + Docosa-4,7,10,13,16-pentaenoyl coenzyme A = H+ + Nicotinamide adenine dinucleotide phosphate - reduced + O2 O2 + Adrenyl coenzyme A
- VMH: O2 + h + Nicotinamide adenine dinucleotide phosphate - reduced + adrenyl coenzyme A => 2 Water + Nicotinamide adenine dinucleotide phosphate + docosa-4,7,10,13,16-pentaenoyl coenzyme A

Names: HMR 2393

Source identifiers: BiGG HMR_2393, VMH HMR_2393
MetaNetX MNXR158522
